Thermodynamics of the reactions of glutaminase (EC 3.5.1.2), NIST TECRDB

L-glutamine(aq) + H2O(l) = L-glutamate(aq) + ammonia(aq)
  Kitzinger C.; Hems R.; Biochem. J.; 71 395 (1959). Method: calorimetry. Buffer: acetate (0.010 mol dm-3).
  - ΔH -22.0 kJ/mol, T 295.0 K, pH 4.5
L-glutamine(aq) + H2O(l) = L-glutamate(aq) + ammonia(aq)
  Benzinger T.H.; Hems R.; Proc. Natl. Acad. Sci. USA; 42 896 (1956). Method: calorimetry.
  - K' 850, T 298.15 K, pH 5.5, rating B
L-glutamine(aq) + H2O(l) = L-glutamate(aq) + ammonia(aq)
  00KIS/TEW Method: calorimetry and chromatography.
  - T 298.15 K, pH 5.14, I 0.11 M, rating A
L-glutamine(aq) + H2O(l) = L-glutamate(aq) + ammonia(aq)
  Benzinger T.H.; Kitzinger C.; Hems R.; Burton K.; Biochem. J.; 71 400 (1959). Method: calorimetry.
  - K' 896, T 298.15 K, pH 5.5, rating B
L-glutamine(aq) + H2O(l) = L-glutamate(aq) + ammonia(aq)
  Kishore N.; Tewari Y.B.; Goldberg R. N.; "A thermodynamic study of the hydrolysis of L-glutamine to (L-glutamate + ammonia) and of L-asparagine to (L-aspartate + ammonia)"; J. Chem. Thermodyn.; in press. Method: calorimetry. Buffer: phosphate.
  - T 298.15 K, pH 5.14, rating A